Pathway figure: Pharmacogenomics of Impaired Tyrosine Kinase Inhibitor Response: Lessons Learned From Chronic Myelogenous Leukemia
Paper: Pharmacogenomics of Impaired Tyrosine Kinase Inhibitor Response: Lessons Learned From Chronic Myelogenous Leukemia. Meike Kaehler, et al. Front Pharmacol. 2021;12:696960. PMC8273252, F1
Text mining of the figure suggests these Homo sapiens genes: ABCB1, ABCG2

Caption: Schematic representation of pharmacogenetic variants leading to TKI resistance in CML. Mutations in BCR-ABL1 (depicted by the protein loci of the mutation) can lead to TKI loss of function. Further, mutations in downstream signaling pathways (Mut) might provoke constitutive activation of the pathway or may lead to activation of alternative signaling pathways that undertake the signaling transduction to sustain proliferation and survival of the tumor cell. Variants in cytochrome 450 enzymes (indicated by stars) could facilitate loss of metabolism of the respective TKI and thereby impaired turnover. In addition, variants in ABCB1 or ABCB2 (circles) might lead to altered TKI efflux and TKI response. The general role of the drug importer OCT1 is still controversially discussed. SNVs in mRNAs (polygons) can also lead to impaired binding of microRNAs, which itself results in altered gene expression potentially contributing to TKI resistance. TKI: tyrosine kinase inhibitor.
